Reaction: 2-hydroxy-6-oxohexa-2,4-dienoic acid = catechol + O2
Mass and charge balanced.
Compounds:
- 2-hydroxy-6-oxohexa-2,4-dienoic acid (MNXM726699; chebi:17236), C6H6O4, charge 0, SMILES O=CC=CC=C(O)C(=O)O
- catechol (MNXM731896; chebi:18135), C6H6O2, charge 0, SMILES OC1=CC=CC=C1O
- O2 (MNXM735438; chebi:15379), O2, charge 0, SMILES O=O

The same reaction in each source database:
- SABIO-RK: O2 + Catechol = 2-Hydroxymuconate semialdehyde

Names: catechol 2,3-dioxygenase; biphenyl-2,3-diol 1,2-dioxygenase
EC numbers: 1.13.11.2 (catechol 2,3-dioxygenase); 1.13.11.39 (biphenyl-2,3-diol 1,2-dioxygenase)
Source identifiers: SABIO-RK 1159
MetaNetX MNXR153136
